Organism: Mus musculus

Receptors in cell-cell communication lists:
1. Thy1 (Thy-1 membrane glycoprotein): listed by LIANA mouse consensus

Ligand: Itgav
Protein name: Integrin alpha-V